COP9 signalosome complex (Gps1, Cops1, Cops2, Cops3, Cops4, Cops5, Cops6, Cops7a, Cops8)
Mus musculus, CORUM

Since the authors did not specify Csn7, we used isoform Csn7a.

Synonyms: signalosome; COP9 complex; CSN complex
Cell line: brain
Purification: coimmunoprecipitation
Reference: PMID 9707402

Subunits (8):
- Cops5 (COP9 signalosome subunit 5): COP9 signalosome complex subunit 5
- Cops2 (COP9 signalosome subunit 2): COP9 signalosome complex subunit 2
- Cops7a (COP9 signalosome subunit 7A): COP9 signalosome complex subunit 7a
- Cops4 (COP9 signalosome subunit 4): COP9 signalosome complex subunit 4
- Cops3 (COP9 signalosome subunit 3): COP9 signalosome complex subunit 3
- Cops8 (COP9 signalosome subunit 8): COP9 signalosome complex subunit 8
- Gps1 (G protein pathway suppressor 1): COP9 signalosome complex subunit 1
- Cops6 (COP9 signalosome subunit 6): COP9 signalosome complex subunit 6
